Pathway: L-tryptophan biosynthesis
Organism: Pyrobaculum aerophilum (strain ATCC 51768 / DSM 7523 / JCM 9630 / CIP 104966 / NBRC 100827 / IM2)

Class: Amino-acid biosynthesis

Sub-pathway: L-tryptophan from chorismate
Step 2 of 5: Anthranilate phosphoribosyltransferase, gene trpD (PAE2461), UniProt Q8ZV45, EC 2.4.2.18
  N-(5-phospho-beta-D-ribosyl)anthranilate + diphosphate = 5-phospho-alpha-D-ribose 1-diphosphate + anthranilate [RHEA:11768]
  Cofactors: Mg(2+)
  Function: Catalyzes the transfer of the phosphoribosyl group of 5-phosphorylribose-1-pyrophosphate (PRPP) to anthranilate to yield N-(5'-phosphoribosyl)-anthranilate (PRA).
  Evidence for the pathway: by sequence model
Step 3 of 5: N-(5'-phosphoribosyl)anthranilate isomerase, gene trpF (PAE2499), UniProt Q8ZV18, EC 5.3.1.24
  N-(5-phospho-beta-D-ribosyl)anthranilate = 1-(2-carboxyphenylamino)-1-deoxy-D-ribulose 5-phosphate [RHEA:21540]
Step 4 of 5: Indole-3-glycerol phosphate synthase, gene trpC (PAE0570), UniProt Q8ZYX2, EC 4.1.1.48
  1-(2-carboxyphenylamino)-1-deoxy-D-ribulose 5-phosphate + H(+) = (1S,2R)-1-C-(indol-3-yl)glycerol 3-phosphate + CO2 + H2O [RHEA:23476]
  Evidence for the pathway: by sequence model
Step 5 of 5: Tryptophan synthase beta chain, gene trpB (PAE2462), UniProt Q8ZV44, EC 4.2.1.20
  (1S,2R)-1-C-(indol-3-yl)glycerol 3-phosphate + L-serine = D-glyceraldehyde 3-phosphate + L-tryptophan + H2O [RHEA:10532]
  Cofactors: pyridoxal 5'-phosphate
  Evidence for the pathway: by sequence model
